# small nucleolar RNA SNORA77
KEGG ortholog K14935
Symbol: SNORA77, ACA63

[Functional classification]
KEGG Orthology (KO) > Brite Hierarchies > Protein families: genetic information processing > Ribosome biogenesis
KEGG Orthology (KO) > Brite Hierarchies > RNA family > Non-coding RNAs
Ribosome biogenesis > Related small nucleolar RNAs > Box H/ACA snoRNAs > SnoRNAs involved in processing reactions
Non-coding RNAs > Small nucleolar RNA

[Genes in model organisms]
Homo sapiens (human): SNORA77B, 124900368, 124900452, 124900540, SNORA77
Mus musculus (house mouse): Gm25777
Rattus norvegicus (rat): Snora77b
Danio rerio (zebrafish): 137495810

[References]
Chen S et al. SIRT7-dependent deacetylation of the U3-55k protein controls pre-rRNA processing. Nat Commun 7:10734 (2016) PMID:26867678
